alpha-D-GalNAc-(1->3)-[alpha-L-Fuc-(1->2)]-beta-D-Gal-(1->3)-beta-D-GlcNAc-(1->3)-beta-D-Gal-(1->4)-beta-D-Glc-(1->1')-Cer (Homo sapiens): relations recorded in Recon X
The pairs below are inferred automatically from reactions and complexes. Any citations are for those, not for the pair itself.

alpha-D-GalNAc-(1->3)-[alpha-L-Fuc-(1->2)]-beta-D-Gal-(1->3)-beta-D-GlcNAc-(1->3)-beta-D-Gal-(1->4)-beta-D-Glc-(1->1')-Cer is produced from UDP-N-acetyl-D-galactosamine(2-) [PMID 2121736, 11421346, 12198488].
alpha-D-GalNAc-(1->3)-[alpha-L-Fuc-(1->2)]-beta-D-Gal-(1->3)-beta-D-GlcNAc-(1->3)-beta-D-Gal-(1->4)-beta-D-Glc-(1->1')-Cer is used to produce alpha-D-GalNAc-(1->3)-[alpha-L-Fuc-(1->2)]-beta-D-Gal-(1->3)-[alpha-L-Fuc-(1->4)]-beta-D-GlcNAc-(1->3)-beta-D-Gal-(1->4)-beta-D-Glc-(1->1')-Cer [PMID 1977660, 12424536, 12493760].
alpha-D-GalNAc-(1->3)-[alpha-L-Fuc-(1->2)]-beta-D-Gal-(1->3)-beta-D-GlcNAc-(1->3)-beta-D-Gal-(1->4)-beta-D-Glc-(1->1')-Cer reacts with GDP-L-fucose(2-) [PMID 1977660, 12424536, 12493760].